MNXR100524: H6' phosphoethanolaminyl transferase, endoplasmic reticulum

Reaction: Diglyceride + (phosphoethanolaminyl-mannosyl),(phosphoethanolaminyl)-dimannosyl-glucosaminyl-acylphosphatidylinositol (H7') = Phosphatidylethanolamine + Phosphoethanolaminyl-trimannosyl-glucosaminyl-acylphosphatidylinositol (H6')
Not balanced or not checked.

The same reaction in each source database:
- BiGG H6_ET2er_cho (H6' phosphoethanolaminyl transferase, endoplasmic reticulum): Diglyceride + (phosphoethanolaminyl-mannosyl),(phosphoethanolaminyl)-dimannosyl-glucosaminyl-acylphosphatidylinositol (H7') = Phosphoethanolaminyl-trimannosyl-glucosaminyl-acylphosphatidylinositol (H6') + Phosphatidylethanolamine
